Uba1: innate immunity interactions
Curated in InnateDB. Organism: Mus musculus.

Eed interacts with Uba1 (physical association). coimmunoprecipitation, stem cell, embryo, PMID 24457600; affinity chromatography technology, PMID 24457600